Curated chemical-gene interactions, Comparative Toxicogenomics Database
Organism: Rattus norvegicus

Interactions in context:
- AKR1C13 protein results in increased metabolism of [the compound co-treated with NAD] (PMID 16788056)
- AKR1C13 protein results in increased oxidation of the compound analog (PMID 16788056)
- SULT2A1 protein results in increased sulfation of the compound (PMID 23026138)

Compound: Hydroxysteroids (MeSH D006914)
